Maturation of nucleoprotein

Organism: Homo sapiens
Source: Reactome R-HSA-9683610; GO: viral protein processing (GO:0019082)

Nucleoprotein, the most abundant viral protein expressed during infection, is found in the cytosol and plasma membrane. After phosphorylation and sumoylation it trimerizes and is moved to the Golgi, the virion budding site (Li et al, 2005; Surjit et al, 2005).
References, PMID: 15848177, 16103198

Parent pathway: Translation of Structural Proteins

Steps, following the curated links (steps without a link are placed after those that make their inputs):

Reaction 1: GSK3B binds GSKi
GSK3B + GSKi => GSK3B:GSKi
Compartment: cytosol
Many GSK-3β inhibitors (GSKi) have been identified. They are known to induce apoptosis in leukemia and pancreatic cancer cells, and can destabilize p53, which may promote cellular death in response to DNA damaging agents (Wang et al, 2008; Beurel et al, 2009). Administration of GSKi inhibited cochlear destruction in cisplatin-injected mice (Park et al, 2009).
Lithium is a selective ATP competitive inhibitor of GSK-3 (Ryves and Harwood, 2001). Lithium carbonate is used with bipolar disorder patients (Moore et al, 2009). In a retrospective study of 162,118 COVID-19 patients from several U.S. health systems 7% of patients taking lithium developed COVID-19 compared with 15% among the general population (Liu et al, 2021). LY2090314 has been in clinical trials for metastatic pancreatic cancer and acute leukemia ([NCT01632306], [NCT01287520], [NCT01214603]). Clinical trials of GSKi for Alzheimer's disease were unsuccessful.
The use of GSKi remains controversial because of their possibly oncogenic properties. Evaluation of GSKi in clinical trials has been hampered by the fear that inhibition of GSK-3 may stimulate or aid in malignant transformation as GSK-3 can phosphorylate pro-oncogenic factors such as beta-catenin, c-Jun and c-Myc which targets them for degradation (Patel & Woodgett, 2008). However, no studies have been reported suggesting that treatment of mice with GSKi resulted in an increase in cancer incidence. In fact, many patients with bipolar disorder have been treated with lithium for prolonged periods of time, with no evidence that these patients have increased incidences of cancer (McCubrey et al, 2014).
The GSKi kenpaullone and lithium chloride were found to reduce viral Nucleoprotein phosphorylation in the severe acute respiratory syndrome CoV-infected VeroE6 cells and decrease the viral titer and cytopathic symptoms. Effects of GSK-3 inhibition were reproduced in another coronavirus, the neurotropic JHM strain of mouse hepatitis virus (Wu et al, 2009).
Where:
  GSKi = any of Li+, kenpaullone, AZD1080, AZD2858, CHIR-98014, CHIR-99021, GSK-3 inhibitor XIII, GSK-3beta inhibitor I, GSK-3beta inhibitor II, GSK-3beta inhibitor VIII, IM-12, LY2090314, SB 216763, SB-415286, TWS119, alsterpaullone 2-cyanoethyl, alsterpaullone, azakenpaullone, indirubin-3'-monoxime, isogranulatimide
  Li+ = Li+ [Guide to Pharmacology:5212]
  kenpaullone = kenpaullone [Guide to Pharmacology:6000]
  AZD1080 = AZD1080 [Guide to Pharmacology:7819]
  AZD2858 = AZD2858 [Guide to Pharmacology:8478]
  CHIR-98014 = CHIR-98014 [Guide to Pharmacology:8016]
  CHIR-99021 = laduviglusib [Guide to Pharmacology:8014]
  GSK-3 inhibitor XIII = GSK-3 inhibitor XIII [Guide to Pharmacology:5976]
  GSK-3beta inhibitor I = GSK-3beta inhibitor I [Guide to Pharmacology:5977]
  GSK-3beta inhibitor II = GSK-3beta inhibitor II [Guide to Pharmacology:5978]
  GSK-3beta inhibitor VIII = GSK-3beta inhibitor VIII [Guide to Pharmacology:5979]
  IM-12 = IM-12 [Guide to Pharmacology:8017]
  LY2090314 = LY2090314 [Guide to Pharmacology:7958]
  SB 216763 = SB 216763 [Guide to Pharmacology:8015]
  SB-415286 = SB-415286 [Guide to Pharmacology:8019]
  TWS119 = TWS119 [Guide to Pharmacology:5980]
  alsterpaullone 2-cyanoethyl = alsterpaullone 2-cyanoethyl [Guide to Pharmacology:5926]
  alsterpaullone = alsterpaullone [Guide to Pharmacology:5925]
  azakenpaullone = 1-azakenpaullone [Guide to Pharmacology:8018]
  indirubin-3'-monoxime = indirubin-3'-monoxime [Guide to Pharmacology:5989]
  isogranulatimide = isogranulatimide [Guide to Pharmacology:5991]
  GSK3B:GSKi = complex of GSK3B, GSKi
References, PMID: 19106108, 34593624, 18806775, 19666099, 11162580, 24931005, 18938143, 19389332, 18977324

Reaction 2: Unphosphorylated nucleoprotein translocates to the plasma membrane
N(2-422) [cytosol] => N(2-422) [plasma membrane]
Significant amounts of the unphosphorylated N protein are associated with the cell membrane (Surjit et al, 2005).
References, PMID: 16103198
Follows, from another pathway: mRNA9 is translated to Nucleoprotein (in Translation of Structural Proteins)

Reaction 3: Phosphorylation of nucleoprotein
N(2-422) + ATP => ADP + H+ + p-S177-N
Compartment: cytosol
Enzyme or catalyst: GSK3, protein serine/threonine kinase activity (EC 2.7.11.-)
Inhibited by: GSK3B:GSKi
The majority of nucleocapsid protein (N) is serine-phosphorylated in the cytosol and, possibly, in the nucleus where it gets immediately transported to the cytosol. Phosphorylation is catalyzed by glycogen synthase kinase 3 (GSK3A and GSK3B) and several other host cell kinases (Surjit et al, 2005; Wu et al. 2009). GSK3-mediated phosphorylation of the N protein is needed for efficient replication of viral genomic RNA (Wu et al. 2009).
Where:
  p-S177-N: with O-phospho-L-serine at 177
  GSK3 = any of GSK3A, GSK3B
References, PMID: 19106108, 16103198
Follows, from another pathway: mRNA9 is translated to Nucleoprotein (in Translation of Structural Proteins)
Next: step 4

Reaction 4: Nucleoprotein is ADP-ribosylated
p-S177-N + NAD => NAM + ADPr-p-S177-N + H+
Compartment: cytosol
Enzyme or catalyst: PARPs, NAD+ poly-ADP-ribosyltransferase activity (EC 2.4.2.30)
Nucleoprotein (N) is ADP-ribosylated. The modification is maintained both in the cell and in virions (Grunewald et al, 2018). Members of the protein mono-ADP-ribosyltransferase (PARP) enzyme family are thought to catalyze this reaction (Fehr et al. 2020).
Where:
  NAM = nicotinamide
  ADPr-p-S177-N: with O-phospho-L-serine at 177, adenosine diphosphoribosyl (ADP-ribosyl) modified residue
  PARPs = any of PARP16, PARP10, PARP9, PARP14, PARP4, PARP6, PARP8
References, PMID: 29199039, 32029454
Next: step 5

Reaction 5: Nucleoprotein is SUMOylated
ADPr-p-S177-N + SUMO1:C93-UBE2I => UBE2I + SUMO1-K62-ADPr-p-S177-N
Compartment: cytosol
Lysine-62 is the major sumoylation site of N protein. Abolition of sumoylation of nucleoprotein significantly decreases homo-oligomerisation of the protein (Li et al, 2005)
Where:
  SUMO1:C93-UBE2I = complex of UBE2I-G97-SUMO1, SUMO1-C93-UBE2I
  UBE2I-G97-SUMO1: with S-(glycyl)-L-cysteine (Cys-Gly) at 97
  SUMO1-C93-UBE2I: with S-(glycyl)-L-cysteine (Cys-Gly) at 93
  SUMO1-K62-ADPr-p-S177-N: with O-phospho-L-serine at 177, sumoylated lysine at 62, adenosine diphosphoribosyl (ADP-ribosyl) modified residue
References, PMID: 15848177
Next: step 6

Reaction 6: Dimerisation of nucleoprotein
2 SUMO1-K62-ADPr-p-S177-N => SUMO1-K62-p-S177-N dimer
Compartment: cytosol
Nucleoprotein is capable of homodimerization in a mammalian cellular environment. It may also oligomerise transiently which is a prerequisite to forming the capsid of SARS-CoV (Surjit et al, 2004; Li et al, 2005; Chang et al, 2013).
Where:
  SUMO1-K62-p-S177-N dimer = complex of 2 SUMO1-K62-ADPr-p-S177-N
References, PMID: 15848177, 23717688, 15094372
Next: step 9, step 8, step 7
Leads on, in another pathway, to: SARS-CoV-1 SUMO1-K62-p-S177-N dimer binds to PKL (in SARS-CoV-1-host interactions); SARS-CoV-1 SUMO1-K62-p-S177-N dimer binds to UBE2I (in SARS-CoV-1 targets host intracellular signalling and regulatory pathways); SARS-CoV-1 SUMO1-K62-p-S177-N dimer binds to 14-3-3 proteins (in SARS-CoV-1 targets host intracellular signalling and regulatory pathways); SARS-CoV-1 SUMO1-K62-p-S177-N dimer binds to EEF1A1 (in SARS-CoV-1 modulates host translation machinery); SARS-CoV-1 SUMO1-K62-p-S177-N dimer binds to PSMC6 (in SARS-CoV-1 targets host intracellular signalling and regulatory pathways); SARS-CoV-1 SUMO1-K62-p-S177-N dimer binds to SMAD3 (in SARS-CoV-1 targets host intracellular signalling and regulatory pathways); SARS-CoV-1 SUMO1-K62-p-S177-N dimer binds to HNRNPA1 (in SARS-CoV-1-host interactions)

Reaction 7: Nucleoprotein translocates to the ERGIC outer membrane
SUMO1-K62-p-S177-N dimer [cytosol] => SUMO1-K62-p-S177-N dimer [endoplasmic reticulum-Golgi intermediate compartment membrane]
As early as 3 hours post-infection, cytoplasmic accumulations of N are formed in infected cells, they colocalize with viral RNA. From 5 hours post-infection on, N can be detected in the Golgi, the budding site (Stertz et al, 2007).
References, PMID: 17210170
Leads on, in another pathway, to: SUMO-p-N protein dimer binds genomic RNA (in Virion Assembly and Release); Encapsidation of SARS coronavirus genomic RNA (in Virion Assembly and Release)

Reaction 8: Nucleoprotein translocates to the nucleolus
SUMO1-K62-p-S177-N dimer [cytosol] => SUMO-p-N dimer [nucleolus]
A certain part of the nucleoprotein can be found in the nucleolus. This localisation seems to depend on the protein's sumoylation (Li et al, 2005).
Where:
  SUMO-p-N dimer = complex of 2 SUMO1-K62-ADPr-p-S177-N
References, PMID: 15848177
Leads on, in another pathway, to: SARS-CoV-1 N binds SMAD3 and EP300 at the SERPINE1 gene promoter (in SARS-CoV-1 targets host intracellular signalling and regulatory pathways); SARS-CoV-1 SUMO-p-N binds to NPM1 (in SARS-CoV-1-host interactions)

Reaction 9: Nucleoprotein translocates to the plasma membrane
SUMO1-K62-p-S177-N dimer [cytosol] => SUMO-p-N dimer [plasma membrane]
Some phosphorylated N is found to associate with the cell membrane (Surjit et al, 2005).
References, PMID: 16103198

Genes (11): GSK3A, GSK3B, PARP10, PARP14, PARP16, PARP4, PARP6, PARP8, PARP9, SUMO1, UBE2I
Severe acute respiratory syndrome-related coronavirus genes: N